B2M+HLA-A
Organism: Homo sapiens
Identifier: complex of P04439_P61769

Regulation collected from pathway and interaction resources:
Signalling regulators without a cited paper, each activates B2M+HLA-A: CALR+PDIA3 [KEGG-MEDICUS]

Intercellular roles and location: ecm, extracellular, ligand, receptor